Predicted human protein complexes, hu.MAP 2.0, confidence level 4 of 5 (1 is the highest)

Complex 05908: SPATA24, DCAF17, ZMAT3
Complex 05911: PIAS4, PPRC1, WDHD1, ASS1, CA10
Complex 05915: UBE2V2, SMAP1, UBE2N
Complex 05918: ALDH18A1, IARS2, LONP1, PPAT, PCCA, PC
Complex 05919: TMSB10, NR2E1, DCAF6
Complex 05921: PTTG1IP, PITHD1, CWC27, VTI1B, NAPG, STX7, STX8
Complex 05931: ZNF692, STAT1, STAT2, IRF9, RPS26P11
Complex 05935: THEMIS2, EIF4G2, EIF4A1, EIF4E3, LASP1
Complex 05938: TTC21B, IFT43, TYK2
Complex 05946: ETS2, COP1, ETV1
Complex 05949: ATP1A1, ATP1B1, MYOF
Complex 05950: CDK5R1, CDK20, CCNI2, CDK5
Complex 05955: ZNF146, ZPBP2
Complex 05963: GOLGA7, MAN1A1, MAN1A2, ZDHHC8, CLDND1
Complex 05967: DOCK11, DOCK10, DOCK9, PAAT
Complex 05972: ARFIP2, ARFIP1, FXYD1, NDRG1, CIP2A
Complex 05976: KLHDC8B, GNB2, GNB5, CCT7, PDCL
Complex 05978: PRR20C, SIAH1, SIAH2, JSRP1
Complex 05979: WIPF2, WIPF1, WIPF3, WASL, MEA1
Complex 05982: FKBP14, ERLIN2, COX18, SUN2, VNN2
Complex 05984: MTHFD1L, TXNDC17, MTHFD1, NPEPL1, UBQLN4, LGALS1, UBQLN1, FARS2, FKBP2, ACOX1, TRAP1, ACSF3, NAXE, IDH1, COQ3, DHFR, IDH2
Complex 05985: LACTB2, PRDX5, COX17, PRDX6, HINT1, PARK7, PNP, SPR
Complex 05987: TFDP1, E2F6
Complex 05989: LZTR1, RIT1
Complex 05990: STKLD1, TRAF4, PSMC3, ELF2, WNK2
Complex 05997: YTHDF2, CSDE1, ZNFX1, UPF1
Complex 05998: BCAR1, BCAR3, NEDD9
Complex 06002: MGAT4C, GAL
Complex 06012: ARRB2, KANK1, ARR3
Complex 06015: NDUFAF6, GALNT6
Complex 06020: MYO5A, MYO5C, MYO5B, MYO19, MYO6
Complex 06023: ATG10, ATG12
Complex 06027: GALNT4, PIANP
Complex 06032: OCIAD1, GNA12, GNAS, GNAL, TRO
Complex 06038: TMOD2, GSN
Complex 06039: RASSF1, MAP1S, STK3, STK4
Complex 06040: RABGEF1, RABEP1, HGFAC
Complex 06042: KIAA1586, SPACA1, DDIT4
Complex 06044: PTTG1IP, SNAP23, STX16, VTI1B, NAPG, STX7, STX8
Complex 06050: THUMPD1, QTRT1